Pathway figure: Schematic model demonstrating functional involvement of NPM1, RAD50 and XRCC5 in DSB-repair in the progression of ovarian cancer cells
Paper: Enhanced levels of double-strand DNA break repair proteins protect ovarian cancer cells against genotoxic stress-induced apoptosis. Rajkumar Singh Kalra, et al. J Ovarian Res. 2013;6:66-66. PMC3848582, Figure 5
Possible Homo sapiens genes, matched automatically to the figure's text: MRE11, RAD50, NPM1, XRCC5, ATM, CCND1, CDK1

Caption: Schematic model demonstrating functional involvement of NPM1, RAD50 and XRCC5 in DSB-repair in the progression of ovarian cancer cells. Onset of environmental and therapeutic stress leads to the activation of ATM, which recruits MRN complex and phosphorylates H2AX histone variant. NPM1 and XRCC5 involved in HR and NHEJ pathways respectively. Knock-down of NPM1 and XRCC5 across alternatively activates NHEJ and HR pathways (red lines) towards maintaining DNA integrity and genomic stability. Under genomic stress conditions, knock-down of RAD50, NPM1 and XRCC5 DSB-repair proteins lead to the activation of p53/p21 signaling pathway resulted in onset of apoptosis of DSB-repair impaired cells. On other hand, cells surviving with impaired DSB-repair exhibit frequencies of reduced mitosis, mitotic irregularities and multi-polarity and aneuploidy, which conclusively facilitate genomic instability in transformed cells.
